2-Carboxy-2-hydroxy-8-carboxychromene <=> 2-Hydroxy-3-carboxybenzalpyruvate
KEGG reaction R06922

[Equation]
2-Carboxy-2-hydroxy-8-carboxychromene <=> 2-Hydroxy-3-carboxybenzalpyruvate

[Compounds]
- 2-Carboxy-2-hydroxy-8-carboxychromene (C14094, C11H8O6)
- 2-Hydroxy-3-carboxybenzalpyruvate (C14095, C11H8O6)

[Substrate-product pairs]
- 2-Carboxy-2-hydroxy-8-carboxychromene / 2-Hydroxy-3-carboxybenzalpyruvate (RC03084)

[Pathways]
- Naphthalene degradation (map00626)
- Microbial metabolism in diverse environments (map01120)

[Enzymes]
- (EC 5.3.99.-)

[Comment]
- 2-carboxy-2-hydroxy-8-carboxychromene isomerase
